Nus1 (MGI:MGI:1196365)
GO-CAM causal activity model. Organism: Mus musculus.

Annotated activities:
- Nus1 acts causally upstream of or within sterol homeostasis [PMID 19723497]
- Nus1 acts causally upstream of or within protein O-linked glycosylation via mannose [PMID 25066056]
- Nus1 acts causally upstream of or within cholesterol homeostasis [PMID 25066056]
- Nus1 acts causally upstream of or within regulation of intracellular cholesterol transport (occurs in fibroblast) [PMID 19723497]
- Nus1 acts causally upstream of or within dolichyl monophosphate biosynthetic process [GO_REF:0000008]
- Nus1 acts causally upstream of or within regulation of intracellular cholesterol transport [GO_REF:0000008]
- Nus1 has prenyltransferase activity [PMID 25066056]
Other statements:
- Nus1 (contributes to prenyltransferase activity) [GO_REF:0000008]
- Nus1 (located in endoplasmic reticulum membrane) [GO_REF:0000008]
- Nus1 (located in membrane) [PMID 25066056]